Organism: Homo sapiens

Steps in order:

1. Phosphorylation
Equation: MEK1/2(MKK1/2) → MEK1/2(MKK1/2)_p {phosphorylated}
Takes place in: cytosol
Catalyst: RAF1_act
Where:
  MEK1/2(MKK1/2): family of Homo sapiens MAP2K2, MAP2K1; Caenorhabditis elegans mek-2; Drosophila melanogaster Dsor1
  MEK1/2(MKK1/2)_p: family of Homo sapiens MAP2K2, MAP2K1; Caenorhabditis elegans mek-2; Drosophila melanogaster Dsor1
  RAF1_act: any of RAF1
References, PMID: 9922370
Leads to: step 2

2. Phosphorylation
Equation: ERK1/2 → ERK1/2_p {phosphorylated}
Takes place in: cytosol
Catalyst: MEK1/2(MKK1/2)_p {phosphorylated}
Where:
  ERK1/2: family of Homo sapiens MAPK3, MAPK1; Caenorhabditis elegans mpk-1; Drosophila melanogaster rl
  ERK1/2_p: family of Homo sapiens MAPK3, MAPK1; Caenorhabditis elegans mpk-1; Drosophila melanogaster rl
References, PMID: 9922370
Leads to: step 3

3. Translocation
Equation: ERK1/2_p {phosphorylated} [cytosol] → ERK1/2_p {phosphorylated} [nucleus]
References, PMID: 9922370
Leads to: step 4

4. Phosphorylation
Equation: ELK-1 → ELK-1_p {phosphorylated}
Takes place in: nucleus
Catalyst: ERK1/2_p {phosphorylated}
Where:
  ELK-1: any of ELK1
  ELK-1_p: any of ELK1
References, PMID: 9922370

Participating genes (6): ELK1, MAP2K1, MAP2K2, MAPK1, MAPK3, RAF1
Caenorhabditis elegans genes: mek-2, mpk-1
Drosophila melanogaster genes: Dsor1, rl

These steps make up the pathway: ERK cascade ( HGF signaling pathway )
INOH (Pathway Commons 12) MI0017330